One lipid class (a kind of Glycerophosphoethanolamine), from SwissLipids.
SMILES: O[C@@H](COP(=O)(OCCNC(*)=O)[O-])CO*

This is 1-O-alkyl-sn-glycero-3-phospho-N-acylethanolamine.